(+)-Syringaresinol O-beta-D-glucoside
KEGG compound C10890
Also called: Acanthoside B

Properties
* Formula: C28H36O13
* Exact mass: 580.2156
* Mol weight: 580.58

Classification
* Phytochemical compounds > Phenylpropanoids > Lignans > Lignan glycosides
* Dietary phytochemicals [br08012.html] > Other phytochemicals

Cross-references
* CAS: 7374-79-0
* PubChem: 13073
* ChEBI: 28603
* KNApSAcK: C00002632
* NIKKAJI: J292.920A
